Ortholog: cystinyl aminopeptidase
KEGG ortholog K01257
Symbol: LNPEP
EC: 3.4.11.3

## Pathways
- Renin-angiotensin system (map04614)

## Functional classification
- KEGG Orthology (KO) > Brite Hierarchies > Protein families: metabolism > Peptidases and inhibitors
- Enzymes > 3. Hydrolases > 3.4  Acting on peptide bonds (peptidases) > 3.4.11  Aminopeptidases > 3.4.11.3  cystinyl aminopeptidase
- Peptidases and inhibitors > Metallo peptidases > Family M1

## Genes in model organisms
- Homo sapiens (human): LNPEP
- Mus musculus (house mouse): Lnpep
- Rattus norvegicus (rat): Lnpep
- Danio rerio (zebrafish): lnpep

## References
- Rogi T et al. Human placental leucine aminopeptidase/oxytocinase. A new member of type II membrane-spanning zinc metallopeptidase family. J Biol Chem 271:56-61 (1996) PMID:8550619
